Curated chemical-gene interactions, Comparative Toxicogenomics Database
Organism: Drosophila melanogaster

Effects on cell and tissue processes:
- 1-(1-acetyl-piperidine-4-yl)-3-adamantan-1-yl-urea inhibits the reaction [[Rotenone results in increased glutathione metabolic process] which affects the abundance of the compound], in Body Regions (PMID 30472438)
- [Acrylamide results in increased glutathione metabolic process] which results in decreased abundance of the compound, in Head (PMID 24231732)
- [Acrylamide results in increased glutathione metabolic process] which results in decreased abundance of the compound, in Torso (PMID 24231732)
- Curcumin analog inhibits the reaction [[Rotenone affects glutathione metabolic process] which results in decreased abundance of the compound], in Tissues (PMID 27535828)
- Curcumin inhibits the reaction [[Acrylamide results in increased glutathione metabolic process] which results in decreased abundance of the compound], in Head (PMID 24231732)
- Curcumin inhibits the reaction [[Acrylamide results in increased glutathione metabolic process] which results in decreased abundance of the compound], in Torso (PMID 24231732)
- Curcumin inhibits the reaction [[Rotenone affects glutathione metabolic process] which results in decreased abundance of the compound], in Tissues (PMID 27535828)
- [Dichlorvos affects glutathione metabolic process] which results in decreased abundance of the compound, in Tissues (PMID 25746179)
- geraniol inhibits the reaction [[Acrylamide results in increased glutathione metabolic process] which results in decreased abundance of the compound], in Head (PMID 24231732)
- geraniol inhibits the reaction [[Acrylamide results in increased glutathione metabolic process] which results in decreased abundance of the compound], in Torso (PMID 24231732)
- [geraniol results in increased glutathione metabolic process] which results in increased abundance of the compound, in Head (PMID 27026137)
- [geraniol results in increased glutathione metabolic process] which results in increased abundance of the compound, in Torso (PMID 24231732)
- [mancozeb results in increased glutathione metabolic process] which results in decreased abundance of the compound, in Tissues (PMID 30116484)
- MTH gene mutant form inhibits the reaction [[Dichlorvos affects glutathione metabolic process] which results in decreased abundance of the compound], in Tissues (PMID 25746179)
- MTH protein promotes the reaction [[Dichlorvos affects glutathione metabolic process] which results in decreased abundance of the compound], in Tissues (PMID 25746179)
- [Rotenone affects glutathione metabolic process] which results in decreased abundance of the compound, in Tissues (PMID 27535828)
- [Rotenone results in increased glutathione metabolic process] which affects the abundance of the compound, in Body Regions (PMID 30472438)

Compound: Glutathione (MeSH D005978)
